Methylglyoxal degradation in Escherichia coli O17:K52:H18 (strain UMN026 / ExPEC)

Class: Secondary metabolite metabolism

Sub-pathway: (R)-lactate from methylglyoxal
Step 2 of 2: Hydroxyacylglutathione hydrolase, gene gloB (ECUMN_0209), UniProt B7N874, EC 3.1.2.6
  an S-(2-hydroxyacyl)glutathione + H2O = a 2-hydroxy carboxylate + glutathione + H(+) [RHEA:21864]
  Cofactors: Zn(2+)
  Function: Thiolesterase that catalyzes the hydrolysis of S-D-lactoyl-glutathione to form glutathione and D-lactic acid.
  Evidence for the pathway: by sequence model
